Reaction: UDP (MNXM1102130) + Type II B antigen (MNXM736102) = IV2Fuc-nLc4Cer (MNXM735736) + UDP-D-galactose (MNXM741191)
Not balanced or not checked.

The same reaction in each source database:
- KEGG: UDP-D-galactose + IV2Fuc-nLc4Cer <=> UDP + Type II B antigen

Names: fucosylgalactoside 3-alpha-galactosyltransferase
EC numbers: 2.4.1.37 (fucosylgalactoside 3-alpha-galactosyltransferase)
Source identifiers: KEGG R06029
MetaNetX MNXR109993
